# coumarin 8-geranyltransferase
KEGG ortholog K21587
Symbol: ClPT1
EC: 2.5.1.138

Reactions catalysed:
Geranyl diphosphate + Umbelliferone <=> Diphosphate + 8-Geranylumbelliferone (R11602)
Geranyl diphosphate + Esculetin <=> Diphosphate + 8-Geranylesculetin (R11603)

Functional classification:
KEGG Orthology (KO) > Not Included in Pathway or Brite > Unclassified: metabolism > Enzymes with EC numbers
Enzymes > 2. Transferases > 2.5  Transferring alkyl or aryl groups, other than methyl groups > 2.5.1  Transferring alkyl or aryl groups, other than methyl groups (only sub-subclass identified to date) > 2.5.1.138  coumarin 8-geranyltransferase

References:
Munakata R et al. Molecular cloning and characterization of a geranyl diphosphate-specific aromatic prenyltransferase from lemon. Plant Physiol 166:80-90 (2014) doi:10.1104/pp.114.246892
